Regulon: fhl1 regulon (part 1 of 2)
Species: Schizosaccharomyces pombe
Database: Gene Ontology annotations (PomBase)
Regulator gene: SPAC1142.08, DNA-binding forkhead transcription factor for ribosomal proteins Fhl1

Activated targets (53):
- rps1502 (SPAC1071.07c), 40S ribosomal protein uS19: target of RNA polymerase II cis-regulatory region sequence-specific DNA binding, high-throughput direct assay, PMID 40015273; target of DNA-binding transcription activator activity, RNA polymerase II-specific, mutant phenotype, PMID 38051102
- rps601 (SPAC13G6.07c), 40S ribosomal protein S6: target of RNA polymerase II cis-regulatory region sequence-specific DNA binding, high-throughput direct assay, PMID 40015273; target of DNA-binding transcription activator activity, RNA polymerase II-specific, mutant phenotype, PMID 38051102
- rps1102 (SPAC144.11), 40S ribosomal protein uS17: target of RNA polymerase II cis-regulatory region sequence-specific DNA binding, high-throughput direct assay, PMID 40015273; target of DNA-binding transcription activator activity, RNA polymerase II-specific, mutant phenotype, PMID 38051102
- rps2401 (SPAC17G6.06), 40S ribosomal protein eS24: target of RNA polymerase II cis-regulatory region sequence-specific DNA binding, high-throughput direct assay, PMID 40015273; target of DNA-binding transcription activator activity, RNA polymerase II-specific, mutant phenotype, PMID 38051102
- ubi2 (SPAC1805.12c), ubiquitin-60S ribosomal protein L40 fusion protein: target of RNA polymerase II cis-regulatory region sequence-specific DNA binding, high-throughput direct assay, PMID 40015273; target of DNA-binding transcription activator activity, RNA polymerase II-specific, mutant phenotype, PMID 38051102
- rps2201 (SPAC22A12.04c), 40S ribosomal protein uS8: target of RNA polymerase II cis-regulatory region sequence-specific DNA binding, high-throughput direct assay, PMID 40015273; target of DNA-binding transcription activator activity, RNA polymerase II-specific, mutant phenotype, PMID 38051102
- rpl2002 (SPAC26A3.04), 60S ribosomal protein eL20: target of RNA polymerase II cis-regulatory region sequence-specific DNA binding, high-throughput direct assay, PMID 40015273; target of DNA-binding transcription activator activity, RNA polymerase II-specific, mutant phenotype, PMID 38051102
- rps1001 (SPAC31G5.17c), 40S ribosomal protein eS10: target of RNA polymerase II cis-regulatory region sequence-specific DNA binding, high-throughput direct assay, PMID 40015273; target of DNA-binding transcription activator activity, RNA polymerase II-specific, mutant phenotype, PMID 38051102
- SPOM_SPAC3F10.16C (SPAC3F10.16c), HSR1-like GTP-binding protein: target of RNA polymerase II cis-regulatory region sequence-specific DNA binding, high-throughput direct assay, PMID 40015273; target of DNA-binding transcription activator activity, RNA polymerase II-specific, mutant phenotype, PMID 38051102
- ltv1 (SPAC3F10.17), ribosome biogenesis protein Ltv1: target of RNA polymerase II cis-regulatory region sequence-specific DNA binding, high-throughput direct assay, PMID 40015273; target of DNA-binding transcription activator activity, RNA polymerase II-specific, mutant phenotype, PMID 38051102
- rpl2301 (SPAC3G9.03), 60S ribosomal protein L23: target of RNA polymerase II cis-regulatory region sequence-specific DNA binding, high-throughput direct assay, PMID 40015273; target of DNA-binding transcription activator activity, RNA polymerase II-specific, mutant phenotype, PMID 38051102
- rps1401 (SPAC3H5.05c), 40S ribosomal protein uS11: target of RNA polymerase II cis-regulatory region sequence-specific DNA binding, high-throughput direct assay, PMID 40015273; target of DNA-binding transcription activator activity, RNA polymerase II-specific, mutant phenotype, PMID 38051102
- rpl702 (SPAC3H5.07), 60S ribosomal protein L7b: target of RNA polymerase II cis-regulatory region sequence-specific DNA binding, high-throughput direct assay, PMID 40015273; target of DNA-binding transcription activator activity, RNA polymerase II-specific, mutant phenotype, PMID 38051102
- ubi5 (SPAC589.10c), ubiquitin-40S ribosomal protein S31 fusion protein: target of RNA polymerase II cis-regulatory region sequence-specific DNA binding, high-throughput direct assay, PMID 40015273; target of DNA-binding transcription activator activity, RNA polymerase II-specific, mutant phenotype, PMID 38051102
- rpp101 (SPAC644.15), ribosomal protein P1: target of RNA polymerase II cis-regulatory region sequence-specific DNA binding, high-throughput direct assay, PMID 40015273; target of DNA-binding transcription activator activity, RNA polymerase II-specific, mutant phenotype, PMID 38051102
- rps1602 (SPAC664.04c), 40S ribosomal protein uS9: target of RNA polymerase II cis-regulatory region sequence-specific DNA binding, high-throughput direct assay, PMID 40015273; target of DNA-binding transcription activator activity, RNA polymerase II-specific, mutant phenotype, PMID 38051102
- rpl2401 (SPAC6G9.09c), 60S ribosomal protein eL24: target of RNA polymerase II cis-regulatory region sequence-specific DNA binding, high-throughput direct assay, PMID 40015273; target of DNA-binding transcription activator activity, RNA polymerase II-specific, mutant phenotype, PMID 38051102
- rps403 (SPAC959.07), 40S ribosomal protein eS4: target of RNA polymerase II cis-regulatory region sequence-specific DNA binding, high-throughput direct assay, PMID 40015273; target of DNA-binding transcription activator activity, RNA polymerase II-specific, mutant phenotype, PMID 38051102
- rpl2102 (SPAC959.08), 60S ribosomal protein eL21: target of RNA polymerase II cis-regulatory region sequence-specific DNA binding, high-throughput direct assay, PMID 40015273; target of DNA-binding transcription activator activity, RNA polymerase II-specific, mutant phenotype, PMID 38051102
- rps602 (SPAPB1E7.12), 40S ribosomal protein eS6: target of RNA polymerase II cis-regulatory region sequence-specific DNA binding, high-throughput direct assay, PMID 40015273; target of DNA-binding transcription activator activity, RNA polymerase II-specific, mutant phenotype, PMID 38051102
- rpl1801 (SPBC11C11.07), 60S ribosomal protein L18: target of RNA polymerase II cis-regulatory region sequence-specific DNA binding, high-throughput direct assay, PMID 40015273; target of DNA-binding transcription activator activity, RNA polymerase II-specific, mutant phenotype, PMID 38051102
- rpl502 (SPBC11C11.09c), 60S ribosomal protein L5: target of RNA polymerase II cis-regulatory region sequence-specific DNA binding, high-throughput direct assay, PMID 40015273; target of DNA-binding transcription activator activity, RNA polymerase II-specific, mutant phenotype, PMID 38051102
- rpl401 (SPBC1711.06), 60S ribosomal protein uL4: target of RNA polymerase II cis-regulatory region sequence-specific DNA binding, high-throughput direct assay, PMID 40015273; target of DNA-binding transcription activator activity, RNA polymerase II-specific, mutant phenotype, PMID 38051102
- rps1402 (SPBC18H10.13), 40S ribosomal protein uS11: target of RNA polymerase II cis-regulatory region sequence-specific DNA binding, high-throughput direct assay, PMID 40015273; target of DNA-binding transcription activator activity, RNA polymerase II-specific, mutant phenotype, PMID 38051102
- rpl35A02 (SPBC1921.01c), 60S ribosomal protein eL33: target of RNA polymerase II cis-regulatory region sequence-specific DNA binding, high-throughput direct assay, PMID 40015273; target of DNA-binding transcription activator activity, RNA polymerase II-specific, mutant phenotype, PMID 38051102
- rpl1701 (SPBC2F12.04), 60S ribosomal protein uL22 RPL17: target of RNA polymerase II cis-regulatory region sequence-specific DNA binding, high-throughput direct assay, PMID 40015273; target of DNA-binding transcription activator activity, RNA polymerase II-specific, mutant phenotype, PMID 38051102
- rps2501 (SPBC3D6.15), 40S ribosomal protein eS25: target of RNA polymerase II cis-regulatory region sequence-specific DNA binding, high-throughput direct assay, PMID 40015273; target of DNA-binding transcription activator activity, RNA polymerase II-specific, mutant phenotype, PMID 38051102
- rpl2502 (SPBC4F6.04), 60S ribosomal protein uL23: target of RNA polymerase II cis-regulatory region sequence-specific DNA binding, high-throughput direct assay, PMID 40015273; target of DNA-binding transcription activator activity, RNA polymerase II-specific, mutant phenotype, PMID 38051102
- rpl3801 (SPBC577.02), 60S ribosomal protein eL38: target of RNA polymerase II cis-regulatory region sequence-specific DNA binding, high-throughput direct assay, PMID 40015273; target of DNA-binding transcription activator activity, RNA polymerase II-specific, mutant phenotype, PMID 38051102
- rps001 (SPBC685.06), 40S ribosomal protein uS2: target of RNA polymerase II cis-regulatory region sequence-specific DNA binding, high-throughput direct assay, PMID 40015273; target of DNA-binding transcription activator activity, RNA polymerase II-specific, mutant phenotype, PMID 38051102
- rpl2701 (SPBC685.07c), 60S ribosomal protein L27: target of RNA polymerase II cis-regulatory region sequence-specific DNA binding, high-throughput direct assay, PMID 40015273; target of DNA-binding transcription activator activity, RNA polymerase II-specific, mutant phenotype, PMID 38051102
- rpl803 (SPBC839.04), 60S ribosomal protein uL2: target of RNA polymerase II cis-regulatory region sequence-specific DNA binding, high-throughput direct assay, PMID 40015273; target of DNA-binding transcription activator activity, RNA polymerase II-specific, mutant phenotype, PMID 38051102
- rpl1601 (SPBC839.13c), 60S ribosomal protein uL13: target of RNA polymerase II cis-regulatory region sequence-specific DNA binding, high-throughput direct assay, PMID 40015273; target of DNA-binding transcription activator activity, RNA polymerase II-specific, mutant phenotype, PMID 38051102
- rps1002 (SPBP22H7.08), 40S ribosomal protein eS10: target of RNA polymerase II cis-regulatory region sequence-specific DNA binding, high-throughput direct assay, PMID 40015273; target of DNA-binding transcription activator activity, RNA polymerase II-specific, mutant phenotype, PMID 38051102
- rps2302 (SPBP4H10.13), 40S ribosomal protein uS12: target of RNA polymerase II cis-regulatory region sequence-specific DNA binding, high-throughput direct assay, PMID 40015273; target of DNA-binding transcription activator activity, RNA polymerase II-specific, mutant phenotype, PMID 38051102
- rpl1702 (SPCC364.03), 60S ribosomal protein uL22: target of RNA polymerase II cis-regulatory region sequence-specific DNA binding, high-throughput direct assay, PMID 40015273; target of DNA-binding transcription activator activity, RNA polymerase II-specific, mutant phenotype, PMID 38051102
- rpl15 (SPCC576.11), 60S ribosomal protein eL15: target of RNA polymerase II cis-regulatory region sequence-specific DNA binding, high-throughput direct assay, PMID 40015273; target of DNA-binding transcription activator activity, RNA polymerase II-specific, mutant phenotype, PMID 38051102
- rpl44 (SPAC1687.06c), ribosomal L28e protein family domain-containing protein: target of DNA-binding transcription activator activity, RNA polymerase II-specific, mutant phenotype, PMID 38051102
- rpl1602 (SPAC23A1.11), 60S ribosomal protein uL13: target of DNA-binding transcription activator activity, RNA polymerase II-specific, mutant phenotype, PMID 38051102
- rnp24 (SPAC3G6.04), RNA-binding protein Rnp24: target of DNA-binding transcription activator activity, RNA polymerase II-specific, mutant phenotype, PMID 38051102
- rps802 (SPAC521.05), 40S ribosomal protein eS8: target of DNA-binding transcription activator activity, RNA polymerase II-specific, mutant phenotype, PMID 38051102
- rps2601 (SPAC806.03c), 40S ribosomal protein eS26: target of DNA-binding transcription activator activity, RNA polymerase II-specific, mutant phenotype, PMID 38051102
- rpl1002 (SPAP7G5.05), 60S ribosomal protein L10: target of DNA-binding transcription activator activity, RNA polymerase II-specific, mutant phenotype, PMID 38051102
- rpl302 (SPAPB8E5.06c), 60S ribosomal protein L3: target of DNA-binding transcription activator activity, RNA polymerase II-specific, mutant phenotype, PMID 38051102
- rps1801 (SPBC16D10.11c), 40S ribosomal protein uS13: target of DNA-binding transcription activator activity, RNA polymerase II-specific, mutant phenotype, PMID 38051102
- rrb1 (SPBC1711.07), WD repeat-containing protein Rrb1: target of DNA-binding transcription activator activity, RNA polymerase II-specific, mutant phenotype, PMID 38051102
- fib1 (SPBC2D10.10c), fibrillarin: target of DNA-binding transcription activator activity, RNA polymerase II-specific, mutant phenotype, PMID 38051102
- rpl802 (SPBC2F12.07c), 60S ribosomal protein uL2: target of DNA-binding transcription activator activity, RNA polymerase II-specific, mutant phenotype, PMID 38051102
- rpl1603 (SPBC2G2.05), 60S ribosomal protein uL13: target of DNA-binding transcription activator activity, RNA polymerase II-specific, mutant phenotype, PMID 38051102
- rps1902 (SPBC649.02), 40S ribosomal protein eS19: target of DNA-binding transcription activator activity, RNA polymerase II-specific, mutant phenotype, PMID 38051102
- rps1701 (SPBC839.05c), 40S ribosomal protein eS17: target of DNA-binding transcription activator activity, RNA polymerase II-specific, mutant phenotype, PMID 38051102
- rpl3402 (SPCC1322.15), 60S ribosomal protein L34: target of DNA-binding transcription activator activity, RNA polymerase II-specific, mutant phenotype, PMID 38051102
- rpp103 (SPCP1E11.09c), ribosomal protein P1: target of DNA-binding transcription activator activity, RNA polymerase II-specific, mutant phenotype, PMID 38051102

Targets with no stated sign (294):
- psu1 (SPAC1002.13c), beta-glucosidase Psu1: target of RNA polymerase II cis-regulatory region sequence-specific DNA binding, high-throughput direct assay, PMID 40015273
- SPOM_SPAC1002.20 (SPAC1002.20), uncharacterized protein: target of RNA polymerase II cis-regulatory region sequence-specific DNA binding, high-throughput direct assay, PMID 40015273
- tif1 (SPAC1006.07), translation initiation factor eIF4A Tif1: target of RNA polymerase II cis-regulatory region sequence-specific DNA binding, high-throughput direct assay, PMID 40015273
- rpp203 (SPAC1071.08), ribosomal protein P2: target of RNA polymerase II cis-regulatory region sequence-specific DNA binding, high-throughput direct assay, PMID 40015273
- SPOM_SPAC10F6.14C (SPAC10F6.14c), ABC1 kinase family protein: target of RNA polymerase II cis-regulatory region sequence-specific DNA binding, high-throughput direct assay, PMID 40015273
- SPOM_SPAC10F6.15 (SPAC10F6.15), uncharacterized protein: target of RNA polymerase II cis-regulatory region sequence-specific DNA binding, high-throughput direct assay, PMID 40015273
- ubi1 (SPAC11G7.04), ubiquitin-60S ribosomal protein L40 fusion protein: target of RNA polymerase II cis-regulatory region sequence-specific DNA binding, high-throughput direct assay, PMID 40015273
- rpl3002 (SPAC1250.05), 60S ribosomal protein eL30: target of RNA polymerase II cis-regulatory region sequence-specific DNA binding, high-throughput direct assay, PMID 40015273
- byr3 (SPAC13D6.02c), translational activator, zf-CCHC type zinc finger protein: target of RNA polymerase II cis-regulatory region sequence-specific DNA binding, high-throughput direct assay, PMID 40015273
- gpi7 (SPAC13G6.03), GPI anchor biosynthesis protein Gpi7: target of RNA polymerase II cis-regulatory region sequence-specific DNA binding, high-throughput direct assay, PMID 40015273
- gcv2 (SPAC13G6.06c), glycine cleavage complex subunit P: target of RNA polymerase II cis-regulatory region sequence-specific DNA binding, high-throughput direct assay, PMID 40015273
- fzr2 (SPAC13G6.08), meiotic fizzy-related APC coactivator Fzr2: target of RNA polymerase II cis-regulatory region sequence-specific DNA binding, high-throughput direct assay, PMID 40015273
- rki1 (SPAC144.12), ribose 5-phosphate isomerase: target of RNA polymerase II cis-regulatory region sequence-specific DNA binding, high-throughput direct assay, PMID 40015273
- rpl42 (SPAC15E1.03), 60S ribosomal protein eL42: target of RNA polymerase II cis-regulatory region sequence-specific DNA binding, high-throughput direct assay, PMID 40015273
- hal3 (SPAC15E1.04), thymidylate synthase: target of RNA polymerase II cis-regulatory region sequence-specific DNA binding, high-throughput direct assay, PMID 40015273
- pap1 (SPAC1783.07c), DNA-binding transcription factor, oxidative stress-responsive Pap1/Caf3: target of RNA polymerase II cis-regulatory region sequence-specific DNA binding, high-throughput direct assay, PMID 40015273
- rpl1502 (SPAC1783.08c), 60S ribosomal protein eL15: target of RNA polymerase II cis-regulatory region sequence-specific DNA binding, high-throughput direct assay, PMID 40015273
- bro1 (SPAC17G6.05c), vacuolar protein-sorting protein: target of RNA polymerase II cis-regulatory region sequence-specific DNA binding, high-throughput direct assay, PMID 40015273
- rps2602 (SPAC1805.11c), 40S ribosomal protein eS26: target of RNA polymerase II cis-regulatory region sequence-specific DNA binding, high-throughput direct assay, PMID 40015273
- rpl14 (SPAC1805.13), 60S ribosomal protein eL14: target of RNA polymerase II cis-regulatory region sequence-specific DNA binding, high-throughput direct assay, PMID 40015273
- SPOM_SPAC1805.14 (SPAC1805.14), uncharacterized protein: target of RNA polymerase II cis-regulatory region sequence-specific DNA binding, high-throughput direct assay, PMID 40015273
- SPOM_SPAC18G6.13 (SPAC18G6.13), uncharacterized protein: target of RNA polymerase II cis-regulatory region sequence-specific DNA binding, high-throughput direct assay, PMID 40015273
- rps7 (SPAC18G6.14c), 40S ribosomal protein eS7: target of RNA polymerase II cis-regulatory region sequence-specific DNA binding, high-throughput direct assay, PMID 40015273
- rps3001 (SPAC19B12.04), 40S ribosomal protein eS30: target of RNA polymerase II cis-regulatory region sequence-specific DNA binding, high-throughput direct assay, PMID 40015273
- tma19 (SPAC1F12.02c), translationally-controlled tumor protein: target of RNA polymerase II cis-regulatory region sequence-specific DNA binding, high-throughput direct assay, PMID 40015273
- rpl801 (SPAC1F7.13c), 60S ribosomal protein uL2: target of RNA polymerase II cis-regulatory region sequence-specific DNA binding, high-throughput direct assay, PMID 40015273
- csn4 (SPAC22A12.03c), COP9/signalosome complex subunit Csn4: target of RNA polymerase II cis-regulatory region sequence-specific DNA binding, high-throughput direct assay, PMID 40015273
- rpc11 (SPAC22A12.05), DNA-directed RNA polymerase III core subunit Rpc11: target of RNA polymerase II cis-regulatory region sequence-specific DNA binding, high-throughput direct assay, PMID 40015273
- pet3 (SPAC22E12.01), phosphoenolpyruvate transmembrane transporter Pet3: target of RNA polymerase II cis-regulatory region sequence-specific DNA binding, high-throughput direct assay, PMID 40015273
- rps102 (SPAC22H12.04c), 40S ribosomal protein eS1: target of RNA polymerase II cis-regulatory region sequence-specific DNA binding, high-throughput direct assay, PMID 40015273
- rpl3401 (SPAC23A1.08c), 60S ribosomal protein L34: target of RNA polymerase II cis-regulatory region sequence-specific DNA binding, high-throughput direct assay, PMID 40015273
- rbm8 (SPAC23A1.09), RNA-binding protein: target of RNA polymerase II cis-regulatory region sequence-specific DNA binding, high-throughput direct assay, PMID 40015273
- rps23 (SPAC23C11.02c), 40S ribosomal protein uS12: target of RNA polymerase II cis-regulatory region sequence-specific DNA binding, high-throughput direct assay, PMID 40015273
- mpp10 (SPAC23C11.03), U3 snoRNP-associated protein Mpp1: target of RNA polymerase II cis-regulatory region sequence-specific DNA binding, high-throughput direct assay, PMID 40015273
- rps901 (SPAC24H6.07), 40S ribosomal protein S9: target of RNA polymerase II cis-regulatory region sequence-specific DNA binding, high-throughput direct assay, PMID 40015273
- SPOM_SPAC24H6.08 (SPAC24H6.08), uncharacterized protein: target of RNA polymerase II cis-regulatory region sequence-specific DNA binding, high-throughput direct assay, PMID 40015273
- his1 (SPAC25G10.05c), ATP phosphoribosyltransferase: target of RNA polymerase II cis-regulatory region sequence-specific DNA binding, high-throughput direct assay, PMID 40015273
- rps2801 (SPAC25G10.06), 40S ribosomal protein eS28: target of RNA polymerase II cis-regulatory region sequence-specific DNA binding, high-throughput direct assay, PMID 40015273
- rmi1 (SPAC26A3.03c), RecQ mediated genome instability protein Rmi1: target of RNA polymerase II cis-regulatory region sequence-specific DNA binding, high-throughput direct assay, PMID 40015273
- chc1 (SPAC26A3.05), clathrin heavy chain Chc1: target of RNA polymerase II cis-regulatory region sequence-specific DNA binding, high-throughput direct assay, PMID 40015273
- rpl1101 (SPAC26A3.07c), 60S ribosomal protein uL5: target of RNA polymerase II cis-regulatory region sequence-specific DNA binding, high-throughput direct assay, PMID 40015273
- smb1 (SPAC26A3.08), Sm snRNP core protein Smb1: target of RNA polymerase II cis-regulatory region sequence-specific DNA binding, high-throughput direct assay, PMID 40015273
- lrs1 (SPAC26F1.13c), leucine--tRNA (Leu) ligase Lrs1: target of RNA polymerase II cis-regulatory region sequence-specific DNA binding, high-throughput direct assay, PMID 40015273
- tif51 (SPAC26H5.10c), translation elongation factor eIF5A: target of RNA polymerase II cis-regulatory region sequence-specific DNA binding, high-throughput direct assay, PMID 40015273
- mug56 (SPAC26H5.11), spore wall assembly protein: target of RNA polymerase II cis-regulatory region sequence-specific DNA binding, high-throughput direct assay, PMID 40015273
- SPOM_SPAC27E2.11C (SPAC27E2.11c), Schizosaccharomyces specific protein: target of RNA polymerase II cis-regulatory region sequence-specific DNA binding, high-throughput direct assay, PMID 40015273
- ubx2 (SPAC2C4.15c), UBX domain protein Ubx2: target of RNA polymerase II cis-regulatory region sequence-specific DNA binding, high-throughput direct assay, PMID 40015273
- rps801 (SPAC2C4.16c), 40S ribosomal protein eS8: target of RNA polymerase II cis-regulatory region sequence-specific DNA binding, high-throughput direct assay, PMID 40015273
- rpl3802 (SPAC30D11.12), 60S ribosomal protein eL38: target of RNA polymerase II cis-regulatory region sequence-specific DNA binding, high-throughput direct assay, PMID 40015273
- rds1 (SPAC343.12), protein rds1: target of RNA polymerase II cis-regulatory region sequence-specific DNA binding, high-throughput direct assay, PMID 40015273
- SPOM_SPAC343.20 (SPAC343.20), uncharacterized protein: target of RNA polymerase II cis-regulatory region sequence-specific DNA binding, high-throughput direct assay, PMID 40015273
- ure4 (SPAC3A12.09c), urease accessory protein UreD: target of RNA polymerase II cis-regulatory region sequence-specific DNA binding, high-throughput direct assay, PMID 40015273
- rpl2001 (SPAC3A12.10), 60S ribosomal protein eL20: target of RNA polymerase II cis-regulatory region sequence-specific DNA binding, high-throughput direct assay, PMID 40015273
- rpl4102 (SPAC3F10.18c), 60S ribosomal protein eL41: target of RNA polymerase II cis-regulatory region sequence-specific DNA binding, high-throughput direct assay, PMID 40015273
- SPOM_SPAC3G6.05 (SPAC3G6.05), Mpv17/PMP22 family protein 1: target of RNA polymerase II cis-regulatory region sequence-specific DNA binding, high-throughput direct assay, PMID 40015273
- ssu72 (SPAC3G9.04), RNA polymerase II CTD phosphatase Ssu72: target of RNA polymerase II cis-regulatory region sequence-specific DNA binding, high-throughput direct assay, PMID 40015273
- aar2 (SPAC3H5.04), U5 snRNP-associated protein Aar2: target of RNA polymerase II cis-regulatory region sequence-specific DNA binding, high-throughput direct assay, PMID 40015273
- pol1 (SPAC3H5.06c), DNA-directed DNA polymerase alpha catalytic subunit POL1: target of RNA polymerase II cis-regulatory region sequence-specific DNA binding, high-throughput direct assay, PMID 40015273
- hob2 (SPAC3H5.09c), protein hob2: target of RNA polymerase II cis-regulatory region sequence-specific DNA binding, high-throughput direct assay, PMID 40015273
- rpl3202 (SPAC3H5.10), 60S ribosomal protein eL32: target of RNA polymerase II cis-regulatory region sequence-specific DNA binding, high-throughput direct assay, PMID 40015273
- SPOM_SPAC3H5.11 (SPAC3H5.11), NAD/NADH kinase: target of RNA polymerase II cis-regulatory region sequence-specific DNA binding, high-throughput direct assay, PMID 40015273
- rpl501 (SPAC3H5.12c), 60S ribosomal protein uL18: target of RNA polymerase II cis-regulatory region sequence-specific DNA binding, high-throughput direct assay, PMID 40015273
- new4 (SPAC3H5.13), protein new4: target of RNA polymerase II cis-regulatory region sequence-specific DNA binding, high-throughput direct assay, PMID 40015273
- mpd2 (SPAC4F10.13c), GYF domain protein: target of RNA polymerase II cis-regulatory region sequence-specific DNA binding, high-throughput direct assay, PMID 40015273
- btf3 (SPAC4F10.14c), nascent polypeptide-associated complex beta subunit: target of RNA polymerase II cis-regulatory region sequence-specific DNA binding, high-throughput direct assay, PMID 40015273
- SPOM_SPAC4F10.16C (SPAC4F10.16c), P-type ATPase: target of RNA polymerase II cis-regulatory region sequence-specific DNA binding, high-throughput direct assay, PMID 40015273
- ifa38 (SPAC4G9.15), ketoreductase: target of RNA polymerase II cis-regulatory region sequence-specific DNA binding, high-throughput direct assay, PMID 40015273
- rpl901 (SPAC4G9.16c), 60S ribosomal protein L9: target of RNA polymerase II cis-regulatory region sequence-specific DNA binding, high-throughput direct assay, PMID 40015273
- ppc89 (SPAC4H3.11c), protein Ppc89: target of RNA polymerase II cis-regulatory region sequence-specific DNA binding, high-throughput direct assay, PMID 40015273
- pth4 (SPAC589.11), translation release factor: target of RNA polymerase II cis-regulatory region sequence-specific DNA binding, high-throughput direct assay, PMID 40015273
- rad51 (SPAC644.14c), RecA family recombinase RAD51: target of RNA polymerase II cis-regulatory region sequence-specific DNA binding, high-throughput direct assay, PMID 40015273
- rna15 (SPAC644.16), RNA-binding protein: target of RNA polymerase II cis-regulatory region sequence-specific DNA binding, high-throughput direct assay, PMID 40015273
- bet3 (SPAC644.18c), TRAPP complex subunit Bet3: target of RNA polymerase II cis-regulatory region sequence-specific DNA binding, high-throughput direct assay, PMID 40015273
- rpl13 (SPAC664.05), 60S ribosomal protein eL13: target of RNA polymerase II cis-regulatory region sequence-specific DNA binding, high-throughput direct assay, PMID 40015273
- SPOM_SPAC694.04C (SPAC694.04c), uncharacterized protein: target of RNA polymerase II cis-regulatory region sequence-specific DNA binding, high-throughput direct assay, PMID 40015273
- rps2502 (SPAC694.05c), 40S ribosomal protein eS25: target of RNA polymerase II cis-regulatory region sequence-specific DNA binding, high-throughput direct assay, PMID 40015273
- cpc2 (SPAC6B12.15), 40S ribosomal protein RACK1: target of RNA polymerase II cis-regulatory region sequence-specific DNA binding, high-throughput direct assay, PMID 40015273
- rax2 (SPAC6F6.06c), cell polarity factor Rax2: target of RNA polymerase II cis-regulatory region sequence-specific DNA binding, high-throughput direct assay, PMID 40015273
- rps13 (SPAC6F6.07c), 40S ribosomal protein uS15: target of RNA polymerase II cis-regulatory region sequence-specific DNA binding, high-throughput direct assay, PMID 40015273
- SPOM_SPAC6G10.10C (SPAC6G10.10c), uncharacterized protein: target of RNA polymerase II cis-regulatory region sequence-specific DNA binding, high-throughput direct assay, PMID 40015273
- ubi3 (SPAC6G10.11c), ubiquitin-40S ribosomal protein S31 fusion protein: target of RNA polymerase II cis-regulatory region sequence-specific DNA binding, high-throughput direct assay, PMID 40015273
- rmt1 (SPAC890.07c), protein arginine N-methyltransferase Rmt1: target of RNA polymerase II cis-regulatory region sequence-specific DNA binding, high-throughput direct assay, PMID 40015273
- rpl31 (SPAC890.08), 60S ribosomal protein eL31: target of RNA polymerase II cis-regulatory region sequence-specific DNA binding, high-throughput direct assay, PMID 40015273
- SPOM_SPAC9.08C (SPAC9.08c), steroid reductase: target of RNA polymerase II cis-regulatory region sequence-specific DNA binding, high-throughput direct assay, PMID 40015273
- met26 (SPAC9.09), homocysteine methyltransferase Met26: target of RNA polymerase II cis-regulatory region sequence-specific DNA binding, high-throughput direct assay, PMID 40015273
- SPOM_SPAC959.06C (SPAC959.06c), uncharacterized protein: target of RNA polymerase II cis-regulatory region sequence-specific DNA binding, high-throughput direct assay, PMID 40015273
- rpl3001 (SPAC9G1.03c), 60S ribosomal protein eL30: target of RNA polymerase II cis-regulatory region sequence-specific DNA binding, high-throughput direct assay, PMID 40015273
- rpl3703 (SPAPB17E12.05), 60S ribosomal protein eL37: target of RNA polymerase II cis-regulatory region sequence-specific DNA binding, high-throughput direct assay, PMID 40015273
- sos7 (SPAPB17E12.06), protein sos7: target of RNA polymerase II cis-regulatory region sequence-specific DNA binding, high-throughput direct assay, PMID 40015273
- mrx21 (SPAPB17E12.12c), coenzyme A/ diphosphate transporter: target of RNA polymerase II cis-regulatory region sequence-specific DNA binding, high-throughput direct assay, PMID 40015273
- rpl1802 (SPAPB17E12.13), 60S ribosomal protein eL18: target of RNA polymerase II cis-regulatory region sequence-specific DNA binding, high-throughput direct assay, PMID 40015273
- mpa1 (SPAPB1E7.11c), protein Mpa1: target of RNA polymerase II cis-regulatory region sequence-specific DNA binding, high-throughput direct assay, PMID 40015273
- rps002 (SPAPJ698.02c), 40S ribosomal protein S0B: target of RNA polymerase II cis-regulatory region sequence-specific DNA binding, high-throughput direct assay, PMID 40015273
- SPOM_SPATRNAMET.01 (SPATRNAMET.01), tRNA-Met: target of RNA polymerase II cis-regulatory region sequence-specific DNA binding, high-throughput direct assay, PMID 40015273
- SPOM_SPATRNASER.01 (SPATRNASER.01), tRNA-Ser: target of RNA polymerase II cis-regulatory region sequence-specific DNA binding, high-throughput direct assay, PMID 40015273
- rpl2501 (SPBC106.18), 60S ribosomal protein uL23: target of RNA polymerase II cis-regulatory region sequence-specific DNA binding, high-throughput direct assay, PMID 40015273
- ppr10 (SPBC106.19), protein Ppr10: target of RNA polymerase II cis-regulatory region sequence-specific DNA binding, high-throughput direct assay, PMID 40015273
- srp1 (SPBC11C11.08), pre-mRNA-splicing factor srp1: target of RNA polymerase II cis-regulatory region sequence-specific DNA binding, high-throughput direct assay, PMID 40015273
- pus4 (SPBC11C11.10), tRNA pseudouridine synthase: target of RNA polymerase II cis-regulatory region sequence-specific DNA binding, high-throughput direct assay, PMID 40015273
- mrm1 (SPBC1347.13c), ribose methyltransferase: target of RNA polymerase II cis-regulatory region sequence-specific DNA binding, high-throughput direct assay, PMID 40015273
- pgk1 (SPBC14F5.04c), phosphoglycerate kinase Pgk1: target of RNA polymerase II cis-regulatory region sequence-specific DNA binding, high-throughput direct assay, PMID 40015273
- rps1202 (SPBC1685.02c), 40S ribosomal protein eS12: target of RNA polymerase II cis-regulatory region sequence-specific DNA binding, high-throughput direct assay, PMID 40015273
- sec11 (SPBC1685.03), signal peptidase subunit Sec11: target of RNA polymerase II cis-regulatory region sequence-specific DNA binding, high-throughput direct assay, PMID 40015273
- nrm1 (SPBC16A3.07c), protein nrm1: target of RNA polymerase II cis-regulatory region sequence-specific DNA binding, high-throughput direct assay, PMID 40015273
- oga1 (SPBC16A3.08c), protein stm1: target of RNA polymerase II cis-regulatory region sequence-specific DNA binding, high-throughput direct assay, PMID 40015273
- rpl3201 (SPBC16C6.11), 60S ribosomal protein L32: target of RNA polymerase II cis-regulatory region sequence-specific DNA binding, high-throughput direct assay, PMID 40015273
- rps3 (SPBC16G5.14c): target of RNA polymerase II cis-regulatory region sequence-specific DNA binding, high-throughput direct assay, PMID 40015273
